Fructose and mannose metabolism in an organism that the file does not name
Subsystem of OptFlux repository model iCyp752, a genome-scale metabolic model of an organism that the file does not name. It holds 6 reactions and 8 genes.
The model file names no subsystems; reactions are grouped by the subsystem or pathway that their identifiers have in BiGG, VMH, KEGG or MetaCyc, so a group may be only a fragment of its pathway.

reaction | equation | compartment | EC | gene rule | PMID
D-Mannose 6-phosphate 1,6-phosphomutase | D-mannose-6-phosphate ⇌ D-Mannose1-phosphate | cytosol | 5.4.2.8 | PCC8801_1768 | -
GDP:D-mannose-1-phosphate guanylyltransferase | GDP + D-Mannose1-phosphate → H+ + Phosphate + GDP-mannose | cytosol | 2.7.7.22 | PCC8801_2766 | -
GDPmannose 4,6-hydro-lyase | GDP-mannose → H2O + GDP-4-dehydro-D-rhamnose | cytosol | 4.2.1.47 | PCC8801_2561 or PCC8801_2106 | -
GDP-L-fucose:NADP+ 4-oxidoreductase (3,5-epimerizing) | NADP + GDP-L-fucose ⇌ H+ + NADPH + GDP-4-dehydro-D-rhamnose | cytosol | 1.1.1.271 | PCC8801_2562 or PCC8801_2320 | -
GTP:alpha-D-mannose-1-phosphate guanylyltransferase | H+ + GTP + D-Mannose1-phosphate → PPi + GDP-mannose | cytosol | 2.7.7.13 | PCC8801_0925 | -
D-Fructose 1-phosphate D-glyceraldehyde-3-phosphate-lyase | D-fructose-1-phosphate ⇌ Glycerone-phosphate + D-Glyceraldehyde | cytosol | 4.1.2.13 | PCC8801_0967 | -